A lipid-related gene of Mus musculus (LIPID MAPS Proteome Database).

Cofactor: Name=Mn(2+); Xref=ChEBI:CHEBI:29035; Evidence={ECO:0000250};
Disruption Phenotype: Heterozygous mice show male infertility because of immotile sperm: glycolytic enzymes required for sperm motility are decreased, their protein loading into acrosomes disrupted, and aberrant localization of the ubiquitin-proteasome system is observed. Females show normal fertility. {ECO:0000269 PubMed:24398516}.
Function: Probable inactive glycosyltransferase required during spermatid development. May participate to protein loading into the acrosomes and accumulation of ubiquitin-proteasome systems around the head-tail coupling apparatus region. {ECO:0000269 PubMed:24398516}.
Similarity: Belongs to the glycosyltransferase 2 family. GalNAc-T subfamily. {ECO:0000305}.
Subcellular Location: Late endosome membrane {ECO:0000305}; Single-pass type II membrane protein {ECO:0000305}. Note=Localizes to the juxtanuclear region, possibly the late endosome. Not localized in the Golgi apparatus in round spermatids (PubMed:24398516). {ECO:0000269 PubMed:24398516}.
Tissue Specificity: Expressed in testis. Mainly expressed in the round and elongated spermatids during spermiogenesis, not in the outermost cells of the seminiferous tubules, which contain spermatogonia and somatic Sertoli cells. Present in the juxtanuclear space in the round spermatids, not in the acrosomal vesicles. In the elongating spermatids, localizes strongly in the acroplaxome, the region between the developing acrosome and nucleus. During differentiation, also weakly detected in the transient manchette containing microtubules. In epididymal spermatozoa, weakly detected in the midpiece, but concentrates mainly in the neck region around the head-tail coupling apparatus (at protein level). {ECO:0000269 PubMed:24398516}.
KEGG pathways: Metabolic pathways; Mucin type O-Glycan biosynthesis
GO function: metal ion binding (IEA)
GO process: spermatid development (IMP)
GO component: endosome (IEA); integral component of membrane (IEA)
Domains: Glycosyltransferase 2-like; Nucleotide-diphospho-sugar transferases

The entry described above is Galntl5, UDP-N-acetyl-alpha-D-galactosamine:polypeptide N-acetylgalactosaminyltransferase-like 5 (Mus musculus).